An enzyme

## Reaction
  5'-oxoaverantin = (1'S,5'S)-averufin + H2O

## Reactions in KEGG
  5'-Oxoaverantin <=> (1'S,5'S)-Averufin + H2O (R10475)

## Substrates
  5'-oxoaverantin

## Products
  (1'S,5'S)-averufin; H2O

## Pathways
  Aflatoxin biosynthesis (map00254)
  Metabolic pathways (map01100)
  Biosynthesis of secondary metabolites (map01110)

The enzyme described above: 5'-oxoaverantin cyclase
EC 4.2.1.142
Class: Lyases > Carbon-oxygen lyases > Hydro-lyases
Systematic name: 5'-oxoaverantin hydro-lyase [(1'S,5'S)-averufin-forming]
Also called: OAVN cyclase; 5'-oxoaverantin hydro-lyase [(2'S,5'S)-averufin forming]

## Comment
  Isolated from the aflatoxin-producing mold Aspergillus parasiticus. The enzyme also catalyses the conversion of versiconal to versicolorin B (EC 4.2.1.143, versicolorin B synthase). Involved in aflatoxin biosynthesis.

## Orthologs
  5'-oxoaverantin cyclase / versicolorin B synthase (VBS, K17646)

## History
  EC 4.2.1.142 created 2013

## References
  Sakuno E et al. Involvement of two cytosolic enzymes and a novel intermediate, 5'-oxoaverantin, in the pathway from 5'-hydroxyaverantin to averufin in aflatoxin biosynthesis. Appl Environ Microbiol 69:6418-26 (2003) PMID:14602595
  Sakuno E et al. Aspergillus parasiticus cyclase catalyzes two dehydration steps in aflatoxin biosynthesis. Appl Environ Microbiol 71:2999-3006 (2005) PMID:15932995
